A glycan

[Properties]
* Mass: 1055 (Cer)
* Composition: (Gal)3 (GalNAc)1 (Glc)1 (GlcNAc)1 (Cer)1

[Reactions]
* UDP-N-acetyl-D-glucosamine + Galactosylgloboside <=> UDP + G00102 (R05902, EC 2.4.1.-)
* UDP-D-galactose + G00102 <=> UDP + G00103 (R05903, EC 2.4.1.-)

[Pathways]
* Glycosphingolipid biosynthesis - globo and isoglobo series (map00603)

[Classification]
* Lipids > SP  Sphingolipids > SP05 Neutral glycosphingolipids > SP0502 Galalpha1-4Galbeta1-4Glc- (Globo series)

Name of this glycan: (Gal)3 (GalNAc)1 (Glc)1 (GlcNAc)1 (Cer)1
KEGG glycan G00102

[Cross-references]
* CCSD
* GlyTouCan: G60611WD
* LIPIDMAPS: LMSP0502AF00
* JCGGDB: JCGG-STR001111
